Pathway figure: Activation of BMP signaling with or without mutated BMPR2 and the pharmacological mechanism of FK506
Paper: Pathological Mechanisms and Potential Therapeutic Targets of Pulmonary Arterial Hypertension: A Review. Ying Xiao, et al. Aging Dis. 2020 Dec;11(6):1623-1639. PMC7673851, F1
Automatic matches of the figure's words to Homo sapiens gene names (unchecked): BMPR2, BMP4, BMP5, GDF2, BMP15, BMP10, BMP1, BMP2, BMP3, BMP6, BMP7, BMP8B, GDF1, GDF5, GDF3, GDF7, BMP8A, GDF6, IL4I1, IGF2R, PPP3R2, PPP3CA, PPP3CB, PPP3CC, PPP3R1, FKBP1A

Caption: Activation of BMP signaling with or without mutated BMPR2 and the pharmacological mechanism of FK506. BMP signaling in the presence of normal or mutated dysfunctional BMPR2. Mutated BMPR2 protein disturbs the dissociation of FKBP12-calcineurin from BMPR1 when stimulated by activating doses of BMPs. FK506 binds to FKBP12 and promotes the dissociation of FKBP12-calcineurin from BMPR type 1 receptors and then activates the downstream signaling pathway. BMP: bone morphogenetic protein; FKBP12: FK506-binding protein 12.
